Delphinidin-3-(p-coumaroyl)-rutinoside-5-glucoside (cpd15010) in ModelSEED biochemistry

formula C42H46O23, charge 0, mass 916.0; SMILES C[C@@H]1O[C@@H](OC[C@H]2O[C@@H](Oc3cc4c(O[C@@H]5O[C@H](CO)[C@@H](O)[C@H](O)[C@H]5O)cc([O-])cc4[o+]c3-c3cc(O)c(O)c(O)c3)[C@H](O)[C@@H](O)[C@@H]2O)[C@H](O)[C@H](O)[C@H]1OC(=O)C=Cc1ccc(O)cc1; InChIKey YLRJRFOZRJMCAN-HELXGBBCSA-N

KEGG C16294

Formed in:
- Tulipanin => Delphinidin-3-(p-coumaroyl)-rutinoside-5-glucoside (rxn07694)
Consumed in:
- Delphinidin-3-(p-coumaroyl)-rutinoside-5-glucoside <=> Petunidin-3-(p-coumaroyl)-rutinoside-5-glucoside (rxn07695, EC 2.1.1.-)
- Delphinidin-3-(p-coumaroyl)-rutinoside-5-glucoside <=> Malvidin-3-(p-coumaroyl)-rutinoside-5-glucoside (rxn07697, EC 2.1.1.-)